MNXR165781: leghemoglobin reductase

Reaction: 2 Fe(III)-[leghemoglobin] (MNXM1090735) + NADPH (MNXM738702) = 2 Fe(II)-[leghemoglobin] (MNXM1090736) + NADP(+) (MNXM5)
Not balanced or not checked.
Compounds:
- Fe(III)-[leghemoglobin] (MNXM1090735; rheaG:13792)
- NADPH (MNXM738702; chebi:57783), C21H26N7O17P3, charge -4, SMILES NC(=O)C1=CN([C@@H]2O[C@H](COP(=O)([O-])OP(=O)([O-])OC[C@H]3O[C@@H](N4C=NC5=C4N=CN=C5N)[C@H](OP(=O)([O-])[O-])[C@@H]3O)[C@@H](O)[C@H]2O)C=CC1
- Fe(II)-[leghemoglobin] (MNXM1090736; rheaG:13793)
- NADP(+) (MNXM5; chebi:58349), C21H25N7O17P3, charge -3, SMILES NC(=O)C1=CC=C[N+]([C@@H]2O[C@H](COP(=O)([O-])OP(=O)([O-])OC[C@H]3O[C@@H](N4C=NC5=C4N=CN=C5N)[C@H](OP(=O)([O-])[O-])[C@@H]3O)[C@@H](O)[C@H]2O)=C1
EC numbers: 1.6.2.6 (leghemoglobin reductase)

The same reaction in each source database:
- Rhea 16157: 2 Fe(III)-[leghemoglobin] + NADPH = 2 Fe(II)-[leghemoglobin] + NADP(+) + H(+)
